Candidate Homo sapiens genes, from OCR of the figure and alias matching: DDR1, DDR2, PTEN, RHO, MAP2

Caption: Schematic overview of possible DDR1/DDR2 associated signaling pathway {mito-gen-activated protein kinase (MAPK), Phosphoinositide 3-kinases (PI3Ks), Janus ki-nase/signal transducers and activators of transcription (JAK/STAT) and Rho-GTPase} in bone and cartilage. DDR1: Discoidin Domain Receptor Tyrosine Kinase 1; DDR2: Discoidin Domain Receptor Tyrosine Kinase 2; Grp-2: Growth factor receptor-bound pro-tein 2; Sos: Son of Sevenless; MPAK: Mitogen-activated protein kinase; MPAK 2: Mitogen-activated protein kinase 2; MPAK 3: Mitogen-activated protein kinase 3; ERK1:Extracellular signal-regulated kinase 1; P85: Phosphatidylinosi-tol-4,5-bisphosphate 3-kinase 85 kDa; P110: Phosphatidylinositol-4,5-bisphosphate 3-kinase 110 kDa; PIP2: Phosphatidylinositol 4,5-bisphosphate; PIP3: Phosphatidylino-sitol-3,4,5-triphosphate; PTEN: Phosphatase and tensin homolog; NF-κB: Nuclear factor kappa B; GTP: Guanosine-5′-triphosphate; GDP: Guanosine diphosphate; GEF: Guanine nucleotide exchange factor; Rho: Ras homologous; Pi: Inorganic phosphate; JAK: Janus kinase; PTP: Protein tyrosine phosphatases; STAT: Signal transducers and activators of transcription; STAT P: Phosphorylated signal transducers and activators of transcription.
Paper: Exploring the Cellular and Molecular Mechanism of Discoidin Domain Receptors (DDR1 and DDR2) in Bone Formation, Regeneration, and Its Associated Disease Conditions. Arokia Vijaya Anand Mariadoss, et al. Int J Mol Sci. 2023 Oct;24(19). PMC10573612, F2
Pathway figure: Exploring the Cellular and Molecular Mechanism of Discoidin Domain Receptors (DDR1 and DDR2) in Bone Formation, Regeneration, and Its Associated Disease Conditions
